# HIV gp120 to CCR5 signaling
KEGG network element N01211, Homo sapiens
Type: Pathogen

[Definition]
gp120 -> CCR5

[Steps]
1) gp120 (env) activates CCR5.

[Perturbants]
- K19287 (gp120)  gp160; HIV-1 envelope glycoprotein gp160

[Genes]
- CCR5; C-C motif chemokine receptor 5 (GeneID 1234)

[Network maps]
- Cytokine-cytokine receptor interaction (viruses) (nt06150)

[Pathways]
- Viral protein interaction with cytokine and cytokine receptor (hsa04061)

[Diseases]
- HIV infection (H01563)

[References]
- Lee C et al. Macrophage activation through CCR5- and CXCR4-mediated gp120-elicited signaling pathways. J Leukoc Biol 74:676-82 (2003) doi:10.1189/jlb.0503206
